# Choline Biosynthesis I (SMP0012026, PW012887)

Organism: Arabidopsis thaliana
Category: Metabolite Pathway / Metabolic

## Description
Choline is a nitrogen-containing, water-soluble nutrient that is incorporated into the headgroups of membrane phospholipids such as phosphatidylcholine. Two pathways exist for choline biosynthesis whereby serine becomes choline. Both of these pathways take place in the cytosol. This is the first pathway of choline biosynthesis. First, serine decarboxylase (SDC) uses a proton and a pyridoxal 5'-phosphate cofactor to catalyze the conversion of L-serine to ethanolamine, producing carbon dioxide as a byproduct. Second, ethanolamine kinase, localized to the cell membrane (coloured dark green in the image), uses ATP to catalyze the conversion of ethanolamine to O-phosphoethanolamine. Note that this is only the probable ethanolamine kinase in Arabidopsis thaliana and requires further research to confirm its function. Steps 3, 4, and 5 are catalyzed by phosphoethanolamine N-methyltransferase (PEAMT). These three sequential N-methylation steps convert phosphoethanolamine to phosphocholine and utilize S-adenosyl-L-methionine as a methyl donor. The intermediates are as follows: O-Phosphoethanolamine, N-methylethanolamine phosphate, and N-dimethylethanolamine phosphate. Sixth, phosphoethanolamine/phosphocholine phosphatase catalyzes the synthesis of choline from phosphocholine. It requires magnesium as a cofactor.

## Reactions
1. Hydrogen Ion + L-Serine => Ethanolamine + Carbon dioxide; catalyst: serine decarboxylase (EMB1075); EC 4.1.1.-; in Cytosol
2. Ethanolamine + Adenosine triphosphate => Adenosine diphosphate + Hydrogen Ion + O-Phosphoethanolamine; catalyst: choline/ethanolamine kinase (CK1); EC 2.7.1.82; in Cell Membrane
3. S-Adenosylmethionine + O-Phosphoethanolamine => S-Adenosylhomocysteine + Hydrogen Ion + N-methylethanolamine phosphate; catalyst: phosphoethanolamine N-methyltransferase 1 (XPL1); EC 2.1.1.103; in Cytosol
4. N-methylethanolamine phosphate + S-Adenosylmethionine => N-dimethylethanolamine phosphate + S-Adenosylhomocysteine + Hydrogen Ion; catalyst: phosphoethanolamine N-methyltransferase 1 (XPL1); EC 2.1.1.103; in Cytosol
5. N-dimethylethanolamine phosphate + S-Adenosylmethionine => S-Adenosylhomocysteine + Hydrogen Ion + Phosphorylcholine; catalyst: phosphoethanolamine N-methyltransferase 1 (XPL1); in Cytosol
6. Phosphorylcholine + Water => Choline + Pyrophosphate; catalyst: phosphoethanolamine/phosphocholine phosphatase (PEPC1); EC 3.1.3.75; in Cytosol

## Linked pathways
Serine Biosynthesis via L-Serine

## Proteins
choline/ethanolamine kinase (CK1, Q9M9H6); serine decarboxylase (EMB1075, Q9MA74); phosphoethanolamine/phosphocholine phosphatase (PEPC1, Q9FZ62); phosphoethanolamine N-methyltransferase 1 (XPL1, Q9FR44)

## Metabolites
Adenosine diphosphate; Adenosine triphosphate; Carbon dioxide; Choline; Ethanolamine; Hydrogen Ion; L-Serine; N-dimethylethanolamine phosphate; N-methylethanolamine phosphate; O-Phosphoethanolamine; Phosphorylcholine; Pyrophosphate; S-Adenosylhomocysteine; S-Adenosylmethionine; Water

## References
PMID 20650897, PMID 25966764, PMID 12784636, PMID 22489147, PMID 11461929, PMID 11130712, PMID 27862469, PMID 14593172, PMID 11115895, PMID 10819329